# HrcA regulon

Organism: Azorhizobium caulinodans ORS 571
Source: RegPrecise 3
Regulator type: Transcription factor
Regulation mode: repressor
Size: 4 genes in 2 operons
Method: comparative genomics reconstruction; positions are relative to the first gene's start codon

Regulated operons:
Operon groS-groL
  Site: TTGGCACTCATGGGAGAGGAGTGCTAA at -184 (score 6.7)
  groS (AZC_2311): Heat shock protein 60 family co-chaperone GroES
  groL (AZC_2312): Heat shock protein 60 family chaperone GroEL
Operon groS-groL
  Site: TTGGCACTCCCATCCGGTGAGTGCCAG at -71 (score 6.5)
  groS (AZC_0425): Heat shock protein 60 family co-chaperone GroES
  groL (AZC_0424): Heat shock protein 60 family chaperone GroEL

Biological process: Heat shock response
Effector: Heat shock
Regulator family: HrcA
Regulator locus tag: AZC_4287
Regulog: HrcA - Rhizobiales
